Intracellular carbon flux distributions with corresponding standard deviations of the central metabolism of the wild type C
Metabolic engineering of the purine biosynthetic pathway in Corynebacterium glutamicum results in increased intracellular pool sizes of IMP and hypoxanthine. Susanne Peifer, et al. Microb Cell Fact. 2012;11:138-138. PMC3538647, Figure 2

Intracellular carbon flux distributions with corresponding standard deviations of the central metabolism of the wild type C. glutamicum ATCC 13032 (in bold) and mutant strains C. glutamicum Δpgi, C. glutamicum ΔpurA ΔguaB2 and C. glutamicum ΔpurA ΔguaB2 purF K348QΔpgi (displayed in that order from top to bottom). Net fluxes are given as molar percentage of the mean specific glucose uptake rates (4.67 mmol g-1 h-1 for C. glutamicum ATCC 13032; 4.18 mmol g-1 h-1 for C. glutamicum Δpgi; 4.24 mmol g-1 h-1 for C. glutamicum ΔpurA ΔguaB2; 1.92 mmol g-1 h-1 for C. glutamicum ΔpurA ΔguaB2 purFK348QΔpgi), which were set to 100%. Anabolic fluxes leading towards biomass formation were not displayed for the benefit of lucidity. Anabolic demands for auxtrophic mutant strains C. glutamicum ΔpurA ΔguaB2 and C. glutamicum ΔpurA ΔguaB2 purFK348QΔpgi were corrected for the supplementation of adenine and guanine. Abbreviations: G6P, glucose 6-phosphate, P5P, pentose 5-phosphate; F6P, fructose 6-phosphate; F16BP, fructose 1,6-bisphosphate; DHAP, dihydroxyacetone phosphate; GAP, glyceraldehyde 3-phosphate; 3PG, 3-phosphoglycerate; PEP, phosphoenolpyruvate; Pyr, pyruvate; AcCoA, acetyl-CoA; Iso, isocitrate; AKG, α-ketoglutarate; Suc, succinate; OAA, oxaloacetate; Mal, malate; Glyex, extracellular glycine; Treex, extracellular trehalose.
